Steroidogenesis (SMP0000130, PW000141)

Organism: Homo sapiens
Category: Metabolite Pathway / Metabolic

Summary:
Steroidogenesis is a process that through the transformations of other steroids, produces a desired steroid. Some of these desired steroids include cortisol, corticoids, testosterone, estrogens, aldosterone and progesterone. To begin the synthesis of steroid hormones, cholesterol synthesizes a hormone called pregnenolone. This is done by cholesterol from the cytosol or lysosome being brought to the mitochondria and becoming fixed in the inner mitochondrial membrane. Once there, the cholesterol becomes pregnenolone through three reactions. The enzyme responsible for catalyzing all three reactions is CYP11A, a side chain cleavage enzyme. After being created, the pregnenolone enters the cytosol, where the cholesterol originated. Once in the cytosol, pregenolone synthesizes progesterone, using two reactions. These two reactions are both catalyzed by an enzyme called 3-beta-hydroxysteroid dehydrogenase/isomerase. The enzyme CYP21A2 then hydroxylates progesterone, which converts it to deoxycorticosterone. Deoxycorticosterone then undergoes three reactions catalyzed by CYP11B2 to become aldosterone. 17alpha-hydroxyprogesterone is created from pregnenolone by using 3-beta-hydroxysteroid dehydrogenase/isomerase. CYP21A2 then hydroxylates 17alpha-hydroxyprogesterone which results in the production of 11-deoxycortisol. CYP11B1 quickly converts 11-deoxycortisol to cortisol. Cortisol is an active steroid hormone, and its conversion to the inactive cortisone has been known to occur in various tissues, with increased conversion occurring in the liver. Pregnenolone is an important hormone as it is responsible for the beginning of the synthesis of many hormones not pictured in this pathway such as testosterone and estrogen. Cortisol receptors are found in almost every bodily cell, so this hormone affects a wide range of body functions. Some of these functions include metabolism regulation, inflammation reduction, regulating blood sugar levels and blood pressure, and helps with the formation of memories.

Proteins:
Steroid 21-hydroxylase (CYP21A2, P08686); Cytochrome P450 11B1, mitochondrial (CYP11B1, P15538); Cholesterol side-chain cleavage enzyme, mitochondrial (CYP11A1, P05108); Corticosteroid 11-beta-dehydrogenase isozyme 2 (HSD11B2, P80365); Corticosteroid 11-beta-dehydrogenase isozyme 1 (HSD11B1, P28845); Reduced adrenal ferredoxin; Oxidized adrenal ferredoxin; Steroid 17-alpha-hydroxylase/17,20 lyase (CYP17A1, P05093); 3-oxo-5-beta-steroid 4-dehydrogenase (AKR1D1, P51857); 3 beta-hydroxysteroid dehydrogenase/Delta 5-->4-isomerase type 1 (HSD3B1, P14060); 3 beta-hydroxysteroid dehydrogenase/Delta 5-->4-isomerase type 2 (HSD3B2, P26439); Cytochrome P450 11B2, mitochondrial (CYP11B2, P19099); Aldo-keto reductase family 1 member C4 (AKR1C4, P17516)

Metabolites:
11-Dehydrocorticosterone; 11b,17a,21-Trihydroxypreg-nenolone; 11b,21-Dihydroxy-3,20-oxo-5b-pregnan-18-al; 11b,21-Dihydroxy-5b-pregnane-3,20-dione; 11b-Hydroxyprogesterone; 17-Hydroxyprogesterone; 17a,20a-Dihydroxycholesterol; 17a,21-Dihydroxy-5b-pregnane-3,11,20-trione; 17a-Hydroxypregnenolone; 17α,21-Dihydroxypregnenolone; 18-Hydroxycorticosterone; 20a,22b-Dihydroxycholesterol; 20α-Hydroxycholesterol; 21-Deoxycortisol; 21-Hydroxy-5b-pregnane-3,11,20-trione; 21-Hydroxypregnenolone; 22b-Hydroxycholesterol; 3a,11b,21-Trihydroxy-20-oxo-5b-pregnan-18-al; 3a,21-Dihydroxy-5b-pregnane-11,20-dione; 3a-Hydroxy-5b-pregnane-20-one; 4-Methylpentanal; 5a-Pregnane-3,20-dione; Acceptor; Aldosterone; Cholesterol; Cortexolone; Corticosterone; Cortisol; Cortisone; Deoxycorticosterone; Dihydrocortisol; Hydrogen Ion; NAD; NADH; NADP; NADPH; Oxygen; Pregnenolone; Progesterone; Reduced acceptor; Tetrahydrocorticosterone; Tetrahydrocortisol; Tetrahydrocortisone; Water

Reactions and transport:
1. Reduced adrenal ferredoxin + Cholesterol + Hydrogen Ion + Oxygen => Water + Oxidized adrenal ferredoxin + 22b-Hydroxycholesterol; catalysed by Cholesterol side-chain cleavage enzyme, mitochondrial (CYP11A1); EC 1.14.15.6; in Mitochondrion
2. Reduced adrenal ferredoxin + Hydrogen Ion + 22b-Hydroxycholesterol + Oxygen => Water + Oxidized adrenal ferredoxin + 20a,22b-Dihydroxycholesterol; catalysed by Cholesterol side-chain cleavage enzyme, mitochondrial (CYP11A1); EC 1.14.15.6; in Mitochondrion
3. 2 Reduced adrenal ferredoxin + 2 Hydrogen Ion + 20a,22b-Dihydroxycholesterol + Oxygen => Pregnenolone + 2 Water + 2 Oxidized adrenal ferredoxin + 4-Methylpentanal; catalysed by Cholesterol side-chain cleavage enzyme, mitochondrial (CYP11A1); EC 1.14.15.6; in Mitochondrion
4. Pregnenolone + NAD => NADH + Progesterone + Hydrogen Ion; catalysed by 3 beta-hydroxysteroid dehydrogenase/Delta 5-->4-isomerase type 1 (HSD3B1); in Endoplasmic Reticulum Membrane
5. Transport: Progesterone [Endoplasmic Reticulum] => Progesterone [Cytoplasm]
6. Reduced adrenal ferredoxin + Progesterone + Oxygen => 11b-Hydroxyprogesterone + Water + Oxidized adrenal ferredoxin; catalysed by Cytochrome P450 11B2, mitochondrial (CYP11B2); in Mitochondrion
7. Hydrogen Ion + NADPH + Progesterone <=> 5a-Pregnane-3,20-dione + NADP; catalysed by 3-oxo-5-beta-steroid 4-dehydrogenase (AKR1D1); EC 1.3.1.3; in Cytoplasm
8. Reduced adrenal ferredoxin + Cholesterol + Hydrogen Ion + Oxygen => Water + Oxidized adrenal ferredoxin + 20α-Hydroxycholesterol; catalysed by Cholesterol side-chain cleavage enzyme, mitochondrial (CYP11A1); EC 1.14.15.6; in Mitochondrion
9. 20α-Hydroxycholesterol + Reduced adrenal ferredoxin + Hydrogen Ion + Oxygen => Water + Oxidized adrenal ferredoxin + 20a,22b-Dihydroxycholesterol; catalysed by Cholesterol side-chain cleavage enzyme, mitochondrial (CYP11A1); EC 1.14.15.6; in Mitochondrion
10. 20α-Hydroxycholesterol + NADPH + Hydrogen Ion + Oxygen => Water + 17a,20a-Dihydroxycholesterol + NADP; catalysed by Steroid 17-alpha-hydroxylase/17,20 lyase (CYP17A1); in Mitochondrion
11. Reduced adrenal ferredoxin + Hydrogen Ion + 17a,20a-Dihydroxycholesterol + Oxygen => Water + Oxidized adrenal ferredoxin + 4-Methylpentanal + 17a-Hydroxypregnenolone; catalysed by Cholesterol side-chain cleavage enzyme, mitochondrial (CYP11A1); EC 1.14.15.6; in Mitochondrion
12. Oxygen + NADPH + 17a-Hydroxypregnenolone + Hydrogen Ion <=> Water + 17α,21-Dihydroxypregnenolone + NADP; catalysed by Steroid 21-hydroxylase (CYP21A2); EC 1.14.99.10; in Endoplasmic Reticulum Membrane
13. NAD + 17α,21-Dihydroxypregnenolone => NADH + Cortexolone + Hydrogen Ion; catalysed by 3 beta-hydroxysteroid dehydrogenase/Delta 5-->4-isomerase type 1 (HSD3B1); in Endoplasmic Reticulum Membrane
14. Cortexolone + Reduced adrenal ferredoxin + Oxygen => Cortisol + Water + Oxidized adrenal ferredoxin; catalysed by Cytochrome P450 11B1, mitochondrial (CYP11B1); EC 1.14.15.4; in Mitochondrion
15. Cortisol + NADP => Cortisone + NADPH + Hydrogen Ion; catalysed by Corticosteroid 11-beta-dehydrogenase isozyme 2 (HSD11B2); EC 1.1.1.-; in Endoplasmic Reticulum Membrane
16. NADH + Cortisol + Hydrogen Ion <=> NAD + 11b,17a,21-Trihydroxypreg-nenolone; catalysed by 3 beta-hydroxysteroid dehydrogenase/Delta 5-->4-isomerase type 2 (HSD3B2); in Endoplasmic Reticulum Membrane
17. Reduced adrenal ferredoxin + 17α,21-Dihydroxypregnenolone + Oxygen => Water + Oxidized adrenal ferredoxin + 11b,17a,21-Trihydroxypreg-nenolone; catalysed by Cytochrome P450 11B1, mitochondrial (CYP11B1); EC 1.14.15.4; in Mitochondrion
18. NAD + 17a-Hydroxypregnenolone => NADH + 17-Hydroxyprogesterone + Hydrogen Ion; catalysed by 3 beta-hydroxysteroid dehydrogenase/Delta 5-->4-isomerase type 1 (HSD3B1); in Endoplasmic Reticulum Membrane
19. Reduced adrenal ferredoxin + 17-Hydroxyprogesterone + Oxygen => Water + Oxidized adrenal ferredoxin + 21-Deoxycortisol; catalysed by Cytochrome P450 11B1, mitochondrial (CYP11B1); EC 1.14.15.4; in Mitochondrion
20. Tetrahydrocorticosterone + NADP <=> 11b,21-Dihydroxy-5b-pregnane-3,20-dione + NADPH; catalysed by Aldo-keto reductase family 1 member C4 (AKR1C4); in Cytoplasm
21. 3a-Hydroxy-5b-pregnane-20-one + NADP <=> Hydrogen Ion + 5a-Pregnane-3,20-dione + NADPH; catalysed by Aldo-keto reductase family 1 member C4 (AKR1C4); in Cytoplasm
22. 11b,21-Dihydroxy-3,20-oxo-5b-pregnan-18-al + NADP => Aldosterone + NADPH; catalysed by 3-oxo-5-beta-steroid 4-dehydrogenase (AKR1D1); EC 1.3.1.3; in Cytoplasm
23. Tetrahydrocortisol + NADP <=> Hydrogen Ion + Dihydrocortisol + NADPH; catalysed by Aldo-keto reductase family 1 member C4 (AKR1C4); in Cytoplasm
24. Dihydrocortisol + NADP <=> Hydrogen Ion + Cortisol + NADPH; catalysed by 3-oxo-5-beta-steroid 4-dehydrogenase (AKR1D1); EC 1.3.1.3; in Cytoplasm
25. 11b,21-Dihydroxy-3,20-oxo-5b-pregnan-18-al + NADPH => 3a,11b,21-Trihydroxy-20-oxo-5b-pregnan-18-al + NADP; catalysed by Aldo-keto reductase family 1 member C4 (AKR1C4); in Cytoplasm
26. Tetrahydrocortisone + NADP <=> Hydrogen Ion + 17a,21-Dihydroxy-5b-pregnane-3,11,20-trione + NADPH; catalysed by Aldo-keto reductase family 1 member C4 (AKR1C4); in Cytoplasm
27. 17a,21-Dihydroxy-5b-pregnane-3,11,20-trione + NADP <=> Hydrogen Ion + Cortisone + NADPH; catalysed by 3-oxo-5-beta-steroid 4-dehydrogenase (AKR1D1); EC 1.3.1.3; in Cytoplasm
28. Tetrahydrocorticosterone + NADP => 3a,21-Dihydroxy-5b-pregnane-11,20-dione + NADPH + Hydrogen Ion; catalysed by Corticosteroid 11-beta-dehydrogenase isozyme 1 (HSD11B1); EC 1.1.1.146; in Endoplasmic Reticulum Membrane
29. 3a,21-Dihydroxy-5b-pregnane-11,20-dione + NADP => 21-Hydroxy-5b-pregnane-3,11,20-trione + Hydrogen Ion + NADPH; catalysed by Aldo-keto reductase family 1 member C4 (AKR1C4); in Cytoplasm
30. 21-Deoxycortisol + Oxygen + Reduced acceptor => Water + Acceptor + Cortisol; catalysed by Steroid 21-hydroxylase (CYP21A2); EC 1.14.99.10; in Endoplasmic Reticulum Membrane
31. Water + 21-Deoxycortisol + Acceptor => Oxygen + Reduced acceptor + 11b-Hydroxyprogesterone; catalysed by Steroid 17-alpha-hydroxylase/17,20 lyase (CYP17A1); in Endoplasmic Reticulum Membrane
32. Oxygen + Reduced acceptor + 11b-Hydroxyprogesterone => Water + Corticosterone + Acceptor; catalysed by Steroid 21-hydroxylase (CYP21A2); EC 1.14.99.10; in Endoplasmic Reticulum Membrane
33. Corticosterone => 11b,21-Dihydroxy-5b-pregnane-3,20-dione; spontaneous; in Cytoplasm
34. Reduced adrenal ferredoxin + Oxygen + Corticosterone => Water + Oxidized adrenal ferredoxin + 18-Hydroxycorticosterone; catalysed by Cytochrome P450 11B1, mitochondrial (CYP11B1); EC 1.14.15.4; in Mitochondrion
35. Reduced adrenal ferredoxin + 18-Hydroxycorticosterone + Oxygen => 2 Water + Oxidized adrenal ferredoxin + Aldosterone; catalysed by Cytochrome P450 11B2, mitochondrial (CYP11B2); in Mitochondrion
36. Corticosterone + NADP => 11-Dehydrocorticosterone + NADPH; catalysed by Corticosteroid 11-beta-dehydrogenase isozyme 2 (HSD11B2); EC 1.1.1.-; in Endoplasmic Reticulum
37. 11-Dehydrocorticosterone => 21-Hydroxy-5b-pregnane-3,11,20-trione; spontaneous; in Cytoplasm
38. Oxygen + Progesterone + Reduced acceptor => Water + 17-Hydroxyprogesterone + Acceptor; catalysed by Steroid 17-alpha-hydroxylase/17,20 lyase (CYP17A1); in Endoplasmic Reticulum Membrane
39. Oxygen + 17-Hydroxyprogesterone + Reduced acceptor => Water + Acceptor + Cortexolone; catalysed by Steroid 21-hydroxylase (CYP21A2); EC 1.14.99.10; in Endoplasmic Reticulum Membrane
40. Oxygen + Progesterone + Reduced acceptor => Water + Acceptor + Deoxycorticosterone; catalysed by Steroid 21-hydroxylase (CYP21A2); EC 1.14.99.10; in Endoplasmic Reticulum Membrane
41. Reduced adrenal ferredoxin + Deoxycorticosterone + Oxygen => Water + Oxidized adrenal ferredoxin + Corticosterone; catalysed by Cytochrome P450 11B1, mitochondrial (CYP11B1); EC 1.14.15.4; in Mitochondrion
42. Oxygen + Pregnenolone + Reduced acceptor => Water + Acceptor + 21-Hydroxypregnenolone; catalysed by Steroid 21-hydroxylase (CYP21A2); EC 1.14.99.10; in Endoplasmic Reticulum Membrane
43. NAD + 21-Hydroxypregnenolone => NADH + Deoxycorticosterone + Hydrogen Ion; catalysed by 3 beta-hydroxysteroid dehydrogenase/Delta 5-->4-isomerase type 1 (HSD3B1); in Endoplasmic Reticulum Membrane
44. Oxygen + Pregnenolone + Reduced acceptor => Water + Acceptor + 17a-Hydroxypregnenolone; catalysed by Steroid 17-alpha-hydroxylase/17,20 lyase (CYP17A1); in Endoplasmic Reticulum Membrane

Linked pathways:
Steroid Biosynthesis (SMP0000023) via Cholesterol

References:
PMID 3061784, PMID 13092959, PMID 23770321, PMID 1654556, PMID 1944596, PMID 29162485, PMID 9226548, PMID 6282849, PMID 8274401, PMID 7650035, PMID 7626489, PMID 20522910, PMID 18407998, PMID 18848863, PMID 1594605, PMID 1346492, PMID 84393